Automatic matches of the figure's words to Homo sapiens gene names (unchecked): TNF, CACNA1C, INSR, SLC2A4, IRS1, PRKCD, PRKCE, IRS2, MAPK10, PIK3R2, INS, CRK, ACACA, PTPRR, KRAS

Paper: PMC5372489
Pathway figure: Systematic Study of Dysregulated MicroRNA in Type 2 Diabetes Mellitus
